4-Hydroxy-2,2',4',6'-tetrachlorobiphenyl
KEGG compound C14376
Also called: 2,2',4',6'-Tetrachloro-4-biphenylol

Properties:
  Formula: C12H6Cl4O
  Exact mass: 305.9173
  Mol weight: 307.9874

Cross-references:
  CAS: 150304-08-8
  PubChem: 17395376
  ChEBI: 34417
  NIKKAJI: J855.492G
